PELI1: pathway-derived functional interactions
Reactome functional interaction network. Organism: Homo sapiens.

PELI1 acts on [catalysis, same complex, shared input] UBE2N, UBE2V1.
PELI1 is functionally linked, without direction, to [same complex, shared input] IRAK1, IRAK4, RIPK1, RIPK3, TRAF6.